Curated chemical-gene interactions, Comparative Toxicogenomics Database
Organism: Oryctolagus cuniculus

The compound results in increased expression of mRNA:
- BDKRB1 (PMID 17931716)

The compound results in increased expression of protein:
- PTGS2 (PMID 17931716)

The compound affects the localization of protein:
- RELA (PMID 17931716)

Interactions in context:
- dexamethasone 21-phosphate inhibits the reaction [the compound promotes the reaction [bradykinin, Sar-(D-Phe(8))des-Arg(9) binds to and results in increased activity of BDKRB1 protein]] (PMID 17931716)
- the compound inhibits the reaction [kallidin, des-Arg(10)- binds to BDKRB1 protein] (PMID 17931716)
- the compound promotes the reaction [bradykinin, Sar-(D-Phe(8))des-Arg(9) binds to and results in increased activity of BDKRB1 protein] (PMID 17931716)
- dexamethasone 21-phosphate inhibits the reaction [the compound results in increased expression of PTGS2 protein] (PMID 17931716)

Compound: lipopolysaccharide, Escherichia coli O111 B4 (MeSH C440499)
